TXN2 (Homo sapiens): relations recorded in Comparative Toxicogenomics Database
Pathway Commons computed the links between genes from records about chemicals. Many just mean that two genes share a chemical or a treatment in the cited papers.

TXN2 has its expression controlled by SOD2.
TXN2 is affected by 1,1'-azobis(N,N-dimethylformamide) [PMID 26975474]; 1-chloro-2,4-dinitrobenzene [PMID 20566472, 26975474]; Aluminum [PMID 31945389]; Arsenic [PMID 25304211]; Arsenic Trioxide [PMID 26975474]; Bandrowski's base [PMID 20566472]; CGP 52608 [PMID 28238834]; FREE Fe [PMID 21195754]; Iron [PMID 21195754]; N-methyl-4-phenylpyridinium [PMID 17018646]; TCEP [PMID 19703554]; acrolein [PMID 18023956, 19135121]; alpha-hexylcinnamaldehyde [PMID 20566472]; auranofin [PMID 26975474]; bisphenol A [PMID 31601247]; bisphenol F [PMID 34186270]; bortezomib; bosentan [PMID 29761207]; brilliant green [PMID 21215310]; cadmium atom [PMID 35301059]; cadmium dichloride [PMID 16337887]; chromium(6+) [PMID 19703554, 20883776, 21237240, 28077780, 29069462]; cinnamyl alcohol [PMID 20566472]; cisplatin [PMID 27392435]; cobalt dichloride [PMID 19376846].
TXN2 is affected by crystal violet [PMID 22761781]; cyclosporin A [PMID 20106945]; disulfiram [PMID 20566472]; doxorubicin [PMID 29803840]; eugenol [PMID 20566472]; flame retardant [PMID 19858236]; hydrogen peroxide [PMID 16797630, 17018646, 22495766, 26975474]; isoeugenol [PMID 20566472]; lipopolysaccharide [PMID 21355852, 31059760]; mercury dichloride [PMID 16337887]; nickel sulfate [PMID 20566472]; ochratoxin A [PMID 17316727]; ozone [PMID 23033980]; paracetamol [PMID 25704631, 31059760]; paraquat [PMID 21402726]; peptidoglycan [PMID 21355852]; rotenone [PMID 17018646]; sodium arsenite [PMID 16337887]; sodium chromate [PMID 18328613]; tert-butyl hydroperoxide [PMID 16797630]; thapsigargin [PMID 22378314]; trichostatin A [PMID 28542535]; troglitazone [PMID 17975114]; tunicamycin [PMID 22378314]; valproic acid [PMID 25979313].
TXN2 is in a complex with RORA.